Organism: Homo sapiens
Source: DIANA-TarBase

Experimentally supported targets (70):
- ANKRD13A (ankyrin repeat domain 13A)
- SPATS2 (spermatogenesis associated serine rich 2)
- TLE5 (TLE family member 5, transcriptional modulator)
- C6 (complement C6)
- IQSEC1 (IQ motif and Sec7 domain ArfGEF 1)
- CPNE9 (copine family member 9)
- GFPT1 (glutamine--fructose-6-phosphate transaminase 1)
- H1-7 (H1.7 linker histone)
- RPL37 (ribosomal protein L37)
- FAM174B (family with sequence similarity 174 member B)
- RPN1 (ribophorin I)
- PNMA2 (PNMA family member 2)
- WSB2 (WD repeat and SOCS box containing 2)
- LRCH4 (leucine rich repeats and calponin homology domain containing 4)
- SETD1B (SET domain containing 1B, histone lysine methyltransferase)
- PLEKHG6 (pleckstrin homology and RhoGEF domain containing G6)
- ARHGEF3 (Rho guanine nucleotide exchange factor 3)
- IRF2BP2 (interferon regulatory factor 2 binding protein 2)
- GARIN2 (golgi associated RAB2 interactor family member 2)
- KCNN2 (potassium calcium-activated channel subfamily N member 2)
- CDH11 (cadherin 11)
- KRT80 (keratin 80)
- PDK1 (pyruvate dehydrogenase kinase 1)
- STK4 (serine/threonine kinase 4)
- USP54 (ubiquitin specific peptidase 54)
- AASDH (aminoadipate-semialdehyde dehydrogenase)
- FUT4 (fucosyltransferase 4)
- PRPS1 (phosphoribosyl pyrophosphate synthetase 1)
- ZNF268 (zinc finger protein 268)
- NSD1 (nuclear receptor binding SET domain protein 1)
- AFF1 (ALF transcription elongation factor 1)
- OTUD4 (OTU deubiquitinase 4)
- SH3BP4 (SH3 domain binding protein 4)
- AP4E1 (adaptor related protein complex 4 subunit epsilon 1)
- JMJD1C (jumonji domain containing 1C)
- RHOF (ras homolog family member F, filopodia associated)
- SCAMP2 (secretory carrier membrane protein 2)
- PRRC2C (proline rich coiled-coil 2C)
- TMUB1 (transmembrane and ubiquitin like domain containing 1)
- NEDD4L (NEDD4 like E3 ubiquitin protein ligase)
- COX7C (cytochrome c oxidase subunit 7C)
- MINDY1 (MINDY lysine 48 deubiquitinase 1)
- TRIM71 (tripartite motif containing 71)
- CASR (calcium sensing receptor)
- PRICKLE4 (prickle planar cell polarity protein 4)
- CEP250 (centrosomal protein 250)
- CAMLG (calcium modulating ligand)
- SYNE2 (spectrin repeat containing nuclear envelope protein 2)
- NOLC1 (nucleolar and coiled-body phosphoprotein 1)
- DOT1L (DOT1 like histone lysine methyltransferase)
- ARHGAP18 (Rho GTPase activating protein 18)
- UBE2J1 (ubiquitin conjugating enzyme E2 J1)
- LRRC10B (leucine rich repeat containing 10B)
- B4GALT1 (beta-1,4-galactosyltransferase 1)
- PRPF6 (pre-mRNA processing factor 6)
- KIAA0319L (KIAA0319 like)
- URM1 (ubiquitin related modifier 1)
- TRIM44 (TRIM family member 44)
- UTY (ubiquitously transcribed tetratricopeptide repeat containing, Y-linked)
- PRPF3 (pre-mRNA processing factor 3)
- SLC11A2 (solute carrier family 11 member 2)
- IRF2 (interferon regulatory factor 2)
- HIPK2 (homeodomain interacting protein kinase 2)
- RAB12 (RAB12, member RAS oncogene family)
- COPS8 (COP9 signalosome subunit 8)
- HTT (huntingtin)
- OTUD6B (OTU deubiquitinase 6B)
- CPLX2 (complexin 2)
- MYH9 (myosin heavy chain 9)
- RBAK (RB associated KRAB zinc finger)

microRNA: hsa-miR-301a-5p
